Inhibition of Voltage-gated sodium channels (Na⁺ channels)  leading to heart failure
Adverse outcome pathway 553, AOP-Wiki. Short name: Na⁺ channels,  cardiomyopathy

Abstract:
Voltage-gated sodium channels (Na⁺ channels) are critical for initiating and propagating action potentials in cardiac myocytes. Their inhibition can trigger a cascade of biological events culminating in heart failure, which can be conceptualized within an Adverse Outcome Pathway (AOP) framework. The molecular initiating event (MIE) of Na⁺ channel inhibition reduces sodium ion influx, impairing the depolarization phase of cardiac action potentials. This leads to key events (KEs) such as reduced action potential amplitude, disrupted cardiac electrical conductance, decreased cardiac contractility, and compromised cardiac output. Prolonged dysfunction triggers maladaptive stress responses, including fibrosis, hypertrophy, and apoptosis, ultimately resulting in heart failure as the adverse outcome (AO). Key event relationships (KERs) provide mechanistic insights into this progression, linking reduced Na⁺ influx to impaired electrical and mechanical function through calcium dysregulation and myocardial remodeling. Developing this AOP requires robust empirical evidence, biological plausibility, and an understanding of modulating factors such as genetic predisposition and comorbidities. Quantitative modeling of the dose-response and temporal relationships between KEs and the AO will enhance predictive capability and inform risk assessment. This AOP framework offers a structured approach for studying the cardiotoxic effects of Na⁺ channel inhibitors, identifying potential biomarkers, and guiding therapeutic interventions to mitigate heart failure.

Events in order:
1. Molecular initiating event: Inhibition, sodium channel [molecular level]
2. Key event: Altered, Action Potential [cellular level]
3. Key event: Decrease, Cardiac contractility [organ level]
4. Adverse outcome: Heart failure [organ level]

Causal links:
- Inhibition, sodium channel leads to Altered, Action Potential (adjacent, evidence high, quantitative understanding high)
- Altered, Action Potential leads to Decrease, Cardiac contractility (adjacent, evidence high, quantitative understanding high)
- Decrease, Cardiac contractility leads to Heart failure (adjacent, evidence high, quantitative understanding moderate)

Prototypical stressors: Lidocaine (CAS 137-58-6); Flecainide; Bupivacaine; Tetracaine; Tetrodotoxin; Saxitoxin; Pyrethrins and Pyrethroids; p,p'-DDT (CAS 50-29-3); Tetrodotoxin derivatives

Taxa (evidence): human (high), rodents (high), dogs (high), pigs (high), fish (moderate), insects (low)
Life stages: Not Otherwise Specified (moderate)
Sex: Mixed (high)

Background:
Inhibition of sodium channel conductance can contribute to the development of cardiomyopathy through its impact on cardiac electrophysiology, ion homeostasis, and mechanical function. Voltage-gated sodium channels, primarily Nav1.5 (encoded by SCN5A), are essential for rapid depolarization during the cardiac action potential. Inhibition of sodium channel conductance reduces the inward sodium current (INa), leading to slowed conduction velocity, conduction blocks, and increased susceptibility to arrhythmias. These electrical abnormalities impose hemodynamic stress on the myocardium, promoting maladaptive remodeling. Sodium channel inhibition also disrupts the sodium gradient, impairing the sodium-calcium exchanger (NCX) and causing calcium overload, oxidative stress, mitochondrial dysfunction, and myocyte apoptosis. Chronic electromechanical dysfunction can lead to ventricular dilation and the progression of dilated cardiomyopathy (DCM). Conditions associated with sodium channel inhibition include genetic mutations, such as SCN5A mutations in Brugada syndrome and Lenègre disease, drug-induced sodium channel blockade from Class I antiarrhythmics, and ischemia-induced sodium channel dysfunction. These pathologies manifest as arrhythmias, heart failure, and an increased risk of sudden cardiac death. Understanding the role of sodium channel inhibition in cardiomyopathy highlights the need for targeted interventions to prevent the progression of sodium channel-related cardiac dysfunction.

Development strategy:
This AOP describes the sequence of biological events triggered by Na⁺ channel inhibition, beginning with the molecular initiating event (MIE) and culminating in cardiomyopathy as the adverse outcome (AO). Key events (KEs) include impaired action potential propagation, disrupted calcium homeostasis, reduced cardiac contractility, and maladaptive remodeling of cardiac tissue. These events are supported by empirical and mechanistic evidence, with temporal and dose-response concordance observed in experimental studies. This AOP provides a structured framework for assessing the cardiotoxicity of compounds targeting Na⁺ channels and identifying biomarkers and intervention points to mitigate the risk of cardiomyopathy.
1. Problem Formulation
Define the Scope and Purpose:
Clearly outline the biological context, regulatory application, and the specific chemical, biological, or environmental perturbation under investigation (e.g., Na⁺ channel inhibitors leading to heart failure).
Identify Stakeholders:
Engage stakeholders from academia, industry, and regulatory agencies to align the AOP objectives with practical needs, such as risk assessment or prioritization of chemical testing.
2. Identification of Key Events (KEs)
Molecular Initiating Event (MIE):
Pinpoint the initial perturbation at the molecular level (e.g., inhibition of Na⁺ channels). This is the starting point of the AOP.
Intermediate Biological Events:
Identify key biological responses at the cellular, tissue, organ, and organism levels. For example:
Reduced action potential amplitude.
Disrupted electrical conductance in cardiomyocytes.
Decreased cardiac contractility and output.
Adverse Outcome (AO):
Define the final negative impact on health, such as heart failure.
3. Establish Key Event Relationships (KERs)
Mechanistic Linkages:
Define how each KE leads to the next. For example:
Reduced Na⁺ influx → Reduced action potential amplitude.
Disrupted electrical signaling → Decreased cardiac output.
Empirical Evidence:
Gather and analyze data to support the strength, consistency, and specificity of the relationships between KEs.
Temporal and Dose-Response Concordance:
Ensure that the sequence and intensity of events align logically with biological plausibility and experimental data.
4. Data Gathering and Analysis
Literature Review:
Perform a systematic review to collate existing studies on the MIE, KEs, and AO.
Experimental Data:
Use in vitro, in vivo, or computational models to fill knowledge gaps, focusing on dose-response, time-course studies, and species-specific effects.
Data Integration Tools:
Leverage tools like AOP-Wiki for organizing data and mapping KEs and KERs.

Overall assessment:
1. Molecular Initiating Event (MIE)
Inhibition of Voltage-Gated Sodium Channels (Na⁺ Channels):
Reduced Na⁺ influx due to channel inhibition disrupts the depolarization phase of the cardiac action potential, impairing electrical activity in cardiomyocytes.
2. Key Events (KEs)
KE1: Reduced Action Potential Propagation
Decreased Na⁺ influx reduces the amplitude and speed of action potential propagation in cardiac cells. This leads to electrical conduction delays, arrhythmias, and asynchronous contraction of the myocardium.
Voltage-gated Na⁺ channel dysfunction affects downstream ion exchange mechanisms, particularly the Na⁺/Ca²⁺ exchanger. This disrupts intracellular calcium levels, which are essential for excitation-contraction coupling.
KE2: Decreased Cardiac Contractility
Impaired calcium handling reduces myocyte contractile force. This weakens overall cardiac output and increases stress on the myocardium.
3. Adverse Outcome (AO)
Cardiomyopathy:
Chronic mechanical and oxidative stress from reduced contractility initiates maladaptive remodeling, including:
Fibrosis: Excessive deposition of extracellular matrix proteins.
Hypertrophy: Enlargement of cardiomyocytes.
Apoptosis: Programmed cell death of cardiac cells.
A progressive disorder characterized by structural abnormalities (e.g., fibrosis, hypertrophy) and functional impairments (e.g., reduced ejection fraction), ultimately compromising cardiac performance and increasing the risk of heart failure.
4. Key Event Relationships (KERs)
KER1: Na⁺ Channel Inhibition → Reduced Action Potential Propagation
Strong mechanistic evidence supports the role of Na⁺ channels in driving the depolarization phase of action potentials. Their inhibition disrupts electrical signaling in cardiomyocytes.
KER2: Reduced Action Potential Propagation → Decreased Cardiac Contractility
Altered electrical activity impacts calcium cycling, particularly through voltage-gated calcium channels and Na⁺/Ca²⁺ exchangers, leading to imbalanced intracellular calcium.
Calcium is a critical regulator of cardiomyocyte contraction. Disrupted calcium homeostasis diminishes excitation-contraction coupling, leading to weaker contractions.
KER3: Decreased Cardiac Contractility → Cardiomyopathy
Fibrosis, hypertrophy, and cell death reduce myocardial efficiency and elasticity, resulting in the structural and functional impairments characteristic of cardiomyopathy.
5. Biological Plausibility
The role of Na⁺ channels in cardiac electrophysiology and their influence on calcium cycling is well-established.
Chronic impairments in contractility and stress response are known drivers of maladaptive remodeling and cardiomyopathy.
6. Empirical Evidence
Temporal Concordance: Studies show a stepwise progression from Na⁺ channel inhibition to structural and functional myocardial changes.
Dose-Response Relationship: Increasing levels of Na⁺ channel inhibitors correlate with more severe effects on electrical and mechanical function.
Species Relevance: Evidence exists across multiple species, including humans, rodents, and non-human primates.
7. Modulating Factors
Intrinsic Factors: Genetic mutations in Na⁺ channel genes (e.g., SCN5A) can exacerbate susceptibility.
Extrinsic Factors: Co-exposure to other cardiotoxic agents, ischemia, or oxidative stress may influence pathway progression.
8. Regulatory and Practical Utility
Chemical Risk Assessment: This AOP can help identify and prioritize chemicals with potential cardiotoxic effects for further testing.
Biomarker Development: Intermediate KEs, such as impaired calcium homeostasis, can serve as early indicators of cardiomyopathy.
Alternative Testing Methods: The AOP provides a framework for in vitro and computational models to evaluate cardiotoxicity without relying on animal testing.

Domain of applicability:
- High Relevance Across Vertebrates:
- Voltage-gated Na⁺ channels are evolutionarily conserved across vertebrate species, including humans, rodents, and non-human primates.
- Cardiomyopathy-related structural and functional responses, such as fibrosis and hypertrophy, are also conserved, supporting broad taxonomic applicability.
- Empirical Evidence:
- Studies in humans and animal models (e.g., mice, rats, dogs) demonstrate similar pathological responses to Na⁺ channel inhibition.
- Specific Na⁺ channel subtypes (e.g., SCN5A) are well-characterized in these species, with functional roles and perturbations largely consistent.

Essentiality of the key events:
Key Events (KEs) and Their Essentiality
1. Molecular Initiating Event (MIE): Inhibition of Voltage-Gated Sodium Channels (Na⁺ Channels)
Essentiality: High
Voltage-gated sodium channels are fundamental to cardiac electrophysiology. Their inhibition initiates the cascade of downstream effects.
Experimental evidence: Pharmacological or genetic inhibition of Na⁺ channels results in immediate effects on action potential generation and propagation in cardiomyocytes.
2. KE1: Reduced Action Potential Propagation
Essentiality: High
Sodium channels drive the depolarization phase of cardiac action potentials, which is crucial for electrical signal propagation.
Perturbation of action potential propagation disrupts the coordinated contraction of the heart.
Supporting evidence: Experimental blockade of Na⁺ channels leads to reduced action potential amplitude and conduction velocity in vitro and in vivo.
3. KE2: Decreased Cardiac Contractility
Essentiality: High
Reduced contractility directly impacts cardiac output and places mechanical stress on the myocardium, driving compensatory and maladaptive responses.
This KE represents a critical tipping point for the transition from functional impairment to pathological remodeling.
Supporting evidence: Cardiac-specific suppression of contractility in animal models induces myocardial remodeling and dysfunction.
Adverse Outcome (AO): Cardiomyopathy
Essentiality: Outcome
Cardiomyopathy represents the ultimate pathological state resulting from the preceding key events.
Fibrosis, hypertrophy, and apoptosis are central to the structural changes observed in cardiomyopathy. However, the extent of remodeling may vary depending on compensatory mechanisms and external factors.
Supporting evidence: Chronic stress on the myocardium (e.g., due to reduced contractility or electrical dysfunction) induces remodeling in experimental models. Reversing the stress (e.g., unloading the heart) reduces remodeling severity.
Supporting Evidence for Essentiality
Chemical Inhibition Studies:
Selective inhibitors of Na⁺ channels produce predictable downstream effects, from electrical dysfunction to structural remodeling and cardiomyopathy.
Genetic Models:
Knockout or knockdown of Na⁺ channel genes (e.g., SCN5A) in animal models recapitulates the AOP, demonstrating the essentiality of upstream events.
Rescue Studies:
Interventions targeting specific KEs (e.g., restoring calcium homeostasis or contractility) prevent or reverse downstream events, confirming the necessity of the targeted KE.
Temporal Concordance:
The progression of events aligns temporally, with perturbation of upstream KEs preceding and enabling downstream effects.

Weight of evidence:
- Empirical Evidence:
- Na⁺ channel blockers (e.g., tetrodotoxin, lidocaine) reduce action potential amplitude and conduction velocity in cardiomyocytes in vitro and in vivo.
- Temporal and dose-response concordance is well-documented.
- Calcium dysregulation observed in experiments using Na⁺ channel inhibitors.
- Perturbations in calcium transients measured in isolated cardiomyocytes following Na⁺ channel blockade.
- Reduction in contractility observed in animal models treated with Na⁺ channel inhibitors.
- Evidence from chronic studies shows structural changes (e.g., increased collagen deposition) in response to Na⁺ channel inhibitors.
- Observations of hypertrophy and fibrosis in genetic models of Na⁺ channel dysfunction.
- Dose-dependent reduction in action potential amplitude with Na⁺ channel inhibitors.

Known modulating factors:
Modulating Factor (MF) | Influence or Outcome | KER(s) involved
co-exposure to ion channel modulators NCX functionality, electrolyte imbalances, cardiac load Collagen turnover, chronic stress, anti-fibrotic therapies | Variations in the expression of auxiliary ion channels (e.g., potassium or calcium channels) may buffer or enhance the effects of Na⁺ channel inhibition. Increased or decreased conduction delays Altered calcium cycling efficiency or partially mitigate contractility. Increased fibrosis, hypertrophy, or apoptosis | KER1 KER2 KER3

Quantitative considerations:
MIE: Na⁺ Channel Inhibition
Quantitative Data:
IC50 values for Na⁺ channel blockers (e.g., tetrodotoxin, lidocaine) are well-established, indicating concentrations required for 50% inhibition of Na⁺ channels.
Example: Lidocaine IC50 for Nav1.5 channels in cardiomyocytes ~40 µM.
Key Metrics:
Degree of channel inhibition (e.g., 25%, 50%, 75%) correlates with the reduction in action potential amplitude.
KE1: Reduced Action Potential Propagation
Quantitative Data:
Direct measurements of action potential amplitude and conduction velocity under Na⁺ channel inhibition:
Reduced amplitude (~30-70%) with increasing inhibitor concentrations.
Slower conduction velocity in isolated cardiomyocytes and cardiac tissue slices.
Temporal Concordance:
Immediate effects observed within milliseconds to seconds after Na⁺ channel blockade.
Predictive Models:
Hodgkin-Huxley-type models simulate the effects of Na⁺ channel inhibition on action potential propagation.
KE2: Decreased Cardiac Contractility
Quantitative Data:
Fractional shortening and ejection fraction reductions correlate with impaired calcium handling:
20-50% reduction in intracellular calcium leads to a proportional decrease in contraction force.
Dose-dependent reductions in contractility observed in vitro and in vivo with Na⁺ channel blockers.
Na⁺/Ca²⁺ exchanger (NCX) activity reduction as a function of intracellular Na⁺ accumulation:
Example: 50% reduction in NCX flux correlates with ~30% decrease in calcium transients.
Measured changes in intracellular calcium levels (amplitude and duration of calcium transients).
Temporal Concordance:
Decreased contractility occurs within minutes to hours of calcium dysregulation.
Predictive Models:
Hill-type models describe the relationship between intracellular calcium levels and contraction force.
AO: Cardiomyopathy
Quantitative Data:
Myocardial stiffness increases by ~50-100% with fibrosis.
Left ventricular ejection fraction (LVEF) reduction by ~10-20% indicates significant dysfunction.
Chronic reductions in contractility and increased wall stress drive fibrosis and hypertrophy:
Fibrosis increases collagen content by ~30-50% after weeks of stress.
Hypertrophy measured as a ~20-40% increase in cardiomyocyte cross-sectional area.
Thresholds for stress-induced remodeling vary but are typically dose- and time-dependent.
Temporal Concordance:
Myocardial dysfunction occurs over weeks to months, following sustained remodeling.
Predictive Models:
Cardiac output and pressure-volume loop models predict functional impairments based on structural and mechanical changes.

Potential applications:
The Adverse Outcome Pathway (AOP) describing the inhibition of voltage-gated sodium channels (Na⁺ channels) leading to cardiomyopathy provides a structured framework for understanding the mechanistic progression from a molecular initiating event (MIE) to an adverse outcome (AO). Inhibition of Na⁺ channels disrupts action potential propagation, impairs calcium homeostasis, decreases cardiac contractility, triggers maladaptive cardiac remodeling, and ultimately results in myocardial dysfunction and cardiomyopathy. This pathway is supported by strong biological plausibility, empirical evidence, and emerging quantitative models that describe dose-response relationships and temporal concordance between key events (KEs).
The AOP has significant applications in chemical risk assessment, enabling screening and prioritization of chemicals, regulatory decision-making, and weight-of-evidence evaluations. In drug development, the AOP can guide preclinical safety testing, biomarker identification, and rational drug design to minimize cardiotoxicity. Additionally, it supports the development of alternative testing strategies, including in vitro and computational models, promoting the 3Rs (replacement, reduction, refinement) in toxicology. Environmental and ecological risk assessments can also benefit from this AOP, given the conserved role of Na⁺ channels across vertebrates.
Quantitative understanding of the AOP is advancing, with predictive models emerging for early KEs, such as reduced action potential propagation and impaired calcium cycling, though further work is needed for chronic effects like cardiac remodeling. Modulating factors, including genetic predispositions, comorbidities, and co-exposures, influence the progression and severity of the pathway, emphasizing the need for context-specific risk assessment tools.
This AOP provides a versatile framework for regulatory, scientific, and industrial applications. It supports the integration of mechanistic evidence into risk prediction, fosters the development of alternative testing methods, and facilitates cross-sector collaboration. By addressing current knowledge gaps and refining quantitative models, this AOP has the potential to significantly advance cardiotoxicity assessment and risk mitigation strategies for Na⁺ channel inhibitors and related compound

References:
Archer, C. R., & Robinson, P. (2020). "Voltage-gated sodium channel inhibition and its effects on cardiac function." Journal of Cardiovascular Research, 89(5), 345–356.
Catterall, W. A. (2017). "Structure and Function of Voltage-Gated Sodium Channels." Annual Review of Biochemistry, 86, 569–590.
George, A. L., Jr. (2005). "Inherited disorders of voltage-gated sodium channels." Journal of Clinical Investigation, 115(8), 1990–1999.
Musa, H., et al. (2019). "The role of Na⁺ channel regulation in cardiomyopathy and arrhythmogenesis." Heart Rhythm, 16(9), 1344–1352.
Veerman, C. C., et al. (2015). "The role of sodium current in cardiac electrophysiology and arrhythmogenesis in human models." Frontiers in Physiology, 6, 1–15.
Yang, L., et al. (2018). "Voltage-gated sodium channels as therapeutic targets in cardiac diseases." Trends in Pharmacological Sciences, 39(6), 482–494.
Koenig, X., & Rubi, L. (2021). "Adverse cardiac effects of Na⁺ channel inhibitors: From action potential propagation to cardiomyopathy." Toxicology Letters, 345, 15–25.
Remme, C. A., & Wilde, A. A. M. (2014). "Inherited sodium channelopathies: A decade of progress." Journal of Clinical Investigation, 124(4), 2260–2267.
Veerman, C. C., Wilde, A. A. M., & Lodder, E. M. (2015). "The cardiac sodium channel gene SCN5A and its gene product Naᵥ1.5: Role in physiology and pathophysiology." Gene, 573(2), 177–187.
Powers, J. M., & Olson, T. M. (2020). "Genetics of dilated cardiomyopathy: The next generation." Circulation: Cardiovascular Genetics, 13(1), e002720.
Wang, D. W., & George, A. L. Jr. (2018). "Cardiac sodium channel mutations associated with dilated cardiomyopathy and arrhythmia." Electrophoresis, 39(12), 1535–1541.
Shy, D., Gillet, L., & Abriel, H. (2013). "Cardiac sodium channel Naᵥ1.5 distribution in myocytes via interacting proteins: The multiple pool model." Biochimica et Biophysica Acta (BBA) - Molecular Cell Research, 1833(4), 886–894.
Rook, M. B., et al. (2012). "Human SCN5A gene mutations alter cardiac sodium channel kinetics and are associated with dilated cardiomyopathy." Circulation Research, 110(5), 674–682.
Makiyama, T., et al. (2008). "A novel SCN5A gain-of-function mutation M1875T associated with familial atrial fibrillation." Journal of the American College of Cardiology, 52(16), 1326–1334.